MNXR155624: Diacylglycerol kinase(14:0/20:4(5Z,8Z,11Z,14Z))

Reaction: 1,2-Diacyl-sn-glycerol(14:0/20:4(5Z,8Z,11Z,14Z)) (MNXM1091507) + ATP (MNXM3) = 1-tetradecanoyl-2-5,8,11,14-eicosatetraenoyl-sn-glycerol-3-phosphate (MNXM1093521) + ADP (MNXM40333)
Not balanced or not checked.
Compounds:
- 1,2-Diacyl-sn-glycerol(14:0/20:4(5Z,8Z,11Z,14Z)) (MNXM1091507; biggM:12dgr140204n6)
- ATP (MNXM3; chebi:30616), C10H12N5O13P3, charge -4, SMILES NC1=NC=NC2=C1N=CN2[C@@H]1O[C@H](COP(=O)([O-])OP(=O)([O-])OP(=O)([O-])[O-])[C@@H](O)[C@H]1O
- 1-tetradecanoyl-2-5,8,11,14-eicosatetraenoyl-sn-glycerol-3-phosphate (MNXM1093521; biggM:pa140204n6)
- ADP (MNXM40333; chebi:456216), C10H12N5O10P2, charge -3, SMILES NC1=NC=NC2=C1N=CN2[C@@H]1O[C@H](COP(=O)([O-])OP(=O)([O-])[O-])[C@@H](O)[C@H]1O

The same reaction in each source database:
- BiGG DAGK_MYRS_ARA_c (Diacylglycerol kinase(14:0/20:4(5Z,8Z,11Z,14Z))): ADP C10H12N5O10P2 + H+ + 1-tetradecanoyl-2-5,8,11,14-eicosatetraenoyl-sn-glycerol-3-phosphate = ATP C10H12N5O13P3 + 1,2-Diacyl-sn-glycerol(14:0/20:4(5Z,8Z,11Z,14Z))
